Pathway figure: Key role of ADORA2B in the calcium signaling pathway and its molecular docking results with LA
Paper: Levistolide A Alleviates Myocardial Ischemia–Reperfusion Injury Partly by Improving Calcium Homeostasis via the ADORA2B/cAMP/PKA/PLB/SERCA2α Signaling Axis. Yaofeng Li, et al. Curr Issues Mol Biol. 2026 Feb;48(2). PMC12939835, F2
Text mining of the figure suggests these Homo sapiens genes: CAV2, CAV3, PLN, BCR, MCU, TNC, HRC, TFEB
Text mining of the figure suggests these Mus musculus genes: Cav2, Cav3, gs, Gs, Pln, Bcr, Mcu, Tnc, Hrc, Tfeb

Caption: The key role of ADORA2B in the calcium signaling pathway and its molecular docking results with LA. (A) Schematic representation of the central position of ADORA2B in the calcium signaling pathway; (B) Molecular docking binding mode of LA with the ADORA2B protein
